Organism: Burkholderia pseudomallei (strain K96243)

Sub-pathway: carbamoyl phosphate from L-arginine
Step 1 of 2: Arginine deiminase, gene arcA (BPSL1743), UniProt Q63U73, EC 3.5.3.6
  L-arginine + H2O = L-citrulline + NH4(+) [RHEA:19597]
  Location: Cytoplasm
  Evidence for the pathway: by sequence model
Step 2 of 2: Ornithine carbamoyltransferase, catabolic, gene arcB (BPSL1744), UniProt Q63U72, EC 2.1.3.3
  carbamoyl phosphate + L-ornithine = L-citrulline + phosphate + H(+) [RHEA:19513]
  Location: Cytoplasm
  Function: Reversibly catalyzes the transfer of the carbamoyl group from carbamoyl phosphate (CP) to the N(epsilon) atom of ornithine (ORN) to produce L-citrulline.
  Evidence for the pathway: by sequence model

Pathway: L-arginine degradation via ADI pathway (amino-acid degradation) in Burkholderia pseudomallei (strain K96243).
